Pathway figure: Transcriptome and Metabolite analysis reveal candidate genes of the cardiac glycoside biosynthetic pathway from Calotropis procera
Paper: Transcriptome and Metabolite analysis reveal candidate genes of the cardiac glycoside biosynthetic pathway from Calotropis procera. Akansha Pandey, et al. Sci Rep. 2016;6:34464. PMC5050527, F4
Automatic matches of the figure's words to Homo sapiens gene names (unchecked): EVC, MSX1, MAT1A, SERPINA3, CXCL9, MVD, PAFAH1B1, SMO, PMVK, TSPO

Caption: The pathway has been divided into three subgroups as terpenoid backbone biosynthesis, steroid biosynthesis and cardenolide biosynthesis. The enzymes with corresponding unigenes are mapped. Fold induction is represented by + sign; 0–2(+), 2–4(++), 4–10(+++), >10(++++) Full names of genes are mentioned in .
